hbba1 (ZFIN:ZDB-GENE-990415-18)
GO-CAM causal activity model. Organism: Danio rerio.

Annotated activities:
- hbba1 acts causally upstream of or within response to hypoxia [direct assay: PMID 16709914]